Relations of Homo sapiens keto-L-sorbose in HumanCyc, through Pathway Commons
These relations were computed from reaction records, so a cited paper may support only one of the underlying steps.

keto-L-sorbose is produced from L-iditol.
keto-L-sorbose is used to produce L-sorbopyranose.